Pathway figure: Immunological outcomes of apoptosis versus programmed necrotic mechanisms
Paper: Catching a killer: Mechanisms of programmed cell death and immune activation in Amyotrophic Lateral Sclerosis. Dylan V Neel, et al. Immunol Rev. ;311(1):130-150. PMC9489610, F1
Possible Homo sapiens genes, matched automatically to the figure's text: ATP11C, XKR8, VTN, MERTK

Caption: (A) Apoptosis induced either by the intrinsic pathway or by extrinsic death receptor signaling (e.g. TNFR1 and CD95) leads to characteristic morphological changes: nuclear condensation, cell shrinkage, budding of apoptotic bodies. Caspase-mediated inhibition of the ATP11C flippase and activation of Xkr8 scramblase exposes phosphatidyl-serine residues (PS) on the outside of the plasma membrane. Macrophages use several receptors (e.g. TIM4 and MERTK) to bind exposed PS residues (”eat me” signal) and phagocytose debris. (B) Programmed necrotic mechanisms display morphologic features of cellular swelling and loss of plasma membrane integrity. Necrosis culminates in the release of cytokines, chemokines, DAMPs and other intracellular molecules. These cellular contents are sensed by immune cells, which engage innate immune pathways (eg. TLRs, RAGE1, RIGI/MAVS) to promote activation and boost local inflammation.
